Drug: Ethyl biscoumacetate (INN)
KEGG drug D07131

[Properties]
Formula: C22H16O8
Exact mass: 408.0845
Mol weight: 408.36

[Efficacy]
Anticoagulant, Vitamin K antagonist

[Targets]
VKORC1

[Pathways of the targets]
Ubiquinone and other terpenoid-quinone biosynthesis (hsa00130)

[Class]
Blood modifier agent
DG01950  Antithrombotic agent
DG01708  Coumarin anticoagulant
DG01759  Dicumarol type coumarin derivative

[Classification]
Anatomical Therapeutic Chemical (ATC) classification > B BLOOD AND BLOOD FORMING ORGANS > B01 ANTITHROMBOTIC AGENTS > B01A ANTITHROMBOTIC AGENTS > B01AA Vitamin K antagonists > B01AA08 Ethyl biscoumacetate
Drug groups > Blood modifier agent > DG01950  Antithrombotic agent > DG01708  Coumarin anticoagulant > DG01759  Dicumarol type coumarin derivative
Target-based classification of drugs > Enzymes > Oxidoreductases (EC1) > Vitamin-K-epoxide reductase > VKORC1

[Comment]
Coumarin derivative
ATC code: B01AA08

[Cross-references]
CAS: 548-00-5
PubChem: 51091470
LigandBox: D07131
NIKKAJI: J6.442D
